Activation of Akt in the cytoplasm (A) vs
Nuclear and mitochondrial signalling Akts in cardiomyocytes. Shigeki Miyamoto, et al. Cardiovasc Res. 2009 May 1;82(2):272-285. PMC2675933, F1

Activation of Akt in the cytoplasm (A) vs. activation of Akt-nuc in the nucleus (B). (A) Diagram depicting the classical activation pathway of Akt at the plasma membrane. Upon stimulation of tyrosine kinase/cytokine receptors, PI3K catalyses the phosphorylation of PIP2 into PIP3. Increased PIP3 levels recruit PDK1 to the membrane resulting in its activation and subsequent Akt phosphorylation. (B) Hypothesized activation of Akt in the nucleus. Upon stimulation of membrane receptors, PI3K and PDK1 translocate onto nuclear membrane or into the nucleus where they aid in phosphorylation of nuclear Akt.

Automatic matches of the figure's words to Homo sapiens gene names (unchecked): PIK3CA, PIK3R6, PIK3R4, PIK3CB, AKT2, AKT1, PIK3R5, PIK3CD, AKT3, PIK3R3, PIK3CG
